Biotin biosynthesis in Mycobacterium avium (strain 104)

Class: Cofactor biosynthesis

Member: 8-amino-7-oxononanoate synthase, gene MAV_3205, UniProt A0QHJ9, EC 2.3.1.47
  6-carboxyhexanoyl-[ACP] + L-alanine + H(+) = (8S)-8-amino-7-oxononanoate + holo-[ACP] + CO2 [RHEA:42288]
  Cofactors: pyridoxal 5'-phosphate

Sub-pathway: biotin from 7,8-diaminononanoate
Step 1 of 2: ATP-dependent dethiobiotin synthetase BioD, gene bioD (MAV_3204), UniProt A0QHJ8, EC 6.3.3.3
  (7R,8S)-7,8-diammoniononanoate + CO2 + ATP = (4R,5S)-dethiobiotin + ADP + phosphate + 3 H(+) [RHEA:15805]
  Cofactors: Mg(2+)
  Location: Cytoplasm
  Function: Catalyzes a mechanistically unusual reaction, the ATP-dependent insertion of CO2 between the N7 and N8 nitrogen atoms of 7,8-diaminopelargonic acid (DAPA, also called 7,8-diammoniononanoate) to form a ureido ring.
  Evidence for the pathway: by sequence model
Step 2 of 2: Biotin synthase, gene bioB (MAV_3196), UniProt A0QHJ1, EC 2.8.1.6
  (4R,5S)-dethiobiotin + (sulfur carrier)-SH + 2 reduced [2Fe-2S]-[ferredoxin] + 2 S-adenosyl-L-methionine = (sulfur carrier)-H + biotin + 2 5'-deoxyadenosine + 2 L-methionine + 2 oxidized [2Fe-2S]-[ferredoxin] [RHEA:22060]
  Cofactors: [4Fe-4S] cluster, [2Fe-2S] cluster
  Evidence for the pathway: by sequence model
